MISCELLANEOUS_MEMBRANE_PROTEIN_FAMILIES_ANKYRIN-LIKE_PROTEIN_FAMILY
Arabidopsis thaliana, PlantGSEA

Miscellaneous Membrane Protein Families ,Ankyrin-like protein family

Collection: other

Genes (12):
ANK1 AT1G05640 AT1G07710 AT1G10340 AT1G34050 AT2G01680 AT2G31820 AT3G09550 AT5G50140 AT5G54710 AT5G60070 ITN1
